Organism: Homo sapiens

Regulation collected from pathway and interaction resources:
COL4A3 (Collagen alpha-3(IV) chain) acts on [this complex] [CellChatDB, Cellinker; PMID 12842087, 14610079]
FN1 (Fibronectin) acts on [this complex] [CellChatDB, Cellinker; PMID 23154389, 7542940]
COL4A1 (Collagen alpha-1(IV) chain) acts on [this complex] [CellChatDB, Cellinker; PMID 7542940]
DOK1 (Docking protein 1) inhibits [this complex] [SIGNOR; PMID 19118207]
ITGB1BP1 (Integrin beta-1-binding protein 1) inhibits [this complex] [SIGNOR; PMID 19118207]
LAMA1 (Laminin subunit alpha-1) acts on [this complex] [CellChatDB, Cellinker; PMID 7542940]
TGFB1 (Transforming growth factor beta-1 proprotein) acts on [this complex] [Baccin2019; PMID 16258727]
TLN1 (Talin-1) activates [this complex] [SIGNOR; PMID 19118207]
VTN (Vitronectin) acts on [this complex] [CellChatDB, Cellinker; PMID 23154389]
Signalling regulators without a cited paper, each acts on [this complex]: COL1A1, COL1A2, COL2A1, COL4A2, COL4A4, COL4A5, COL4A6, COL6A1, COL6A2, COL6A3, COL6A5, COL6A6, COL9A1, COL9A2, COL9A3, LAMA2, LAMA3, LAMA4, LAMA5, LAMB1, LAMB2, LAMB3, LAMC1, LAMC2, LAMC3 [CellChatDB]

Intercellular roles and location: adhesion, cell surface, cell surface ligand, ecm, extracellular, intracellular, matrix adhesion, plasma membrane, plasma membrane transmembrane, receptor, transmembrane

Target: ITGAV+ITGB8
Identifier: complex of P06756_P26012